Pathway figure: Mitochondrial transfer within the tumor microenvironment
Paper: Mitochondrial transfer as a driver of immune microenvironment remodeling. Xiaoya Zhang, et al. Front Immunol. 2026 Apr 01;17(NA). PMC13079018, F5
Text mining of the figure suggests these Homo sapiens genes: MSC, LAG3, TIGIT, GZMB

Caption: Mitochondrial transfer within the tumor microenvironment. (A) Cancer cells can acquire mitochondria from T cells via TNTs, thereby suppressing antitumor immunity. In addition, mitochondria from cancer cells carrying mtDNA mutations can be transferred to lymphocytes, where inhibition of mitophagy by USP30 allows the persistence of dysfunctional mitochondria, leading to T-cell metabolic imbalance and senescence. (B) Mitochondrial transfer from BMSCs enhances CD8+ T-cell proliferation and infiltration while downregulating the expression of inhibitory receptors PD-1, LAG3, and TIGIT. (C) Conversely, mitochondria transferred from MSCs to cancer cells via TNTs promote tumor cell survival and metabolic activity. Metabolically impaired cancer cells obtain mitochondria from MSCs to sustain their bioenergetic demands and thrive within the TME. (D) Cancer cells acquire mitochondria from immune cells, a loss that compromises innate and adaptive antitumor immunity. The fusion of these hijacked mitochondria with endogenous tumor mitochondria activates the cGAS-STING pathway, which subsequently drives tumor invasion through type I interferon signaling
